2-endo-hydroxy-1,8-cineole (cpd24195) in ModelSEED biochemistry

formula C10H18O2, charge 0, mass 170.0; SMILES CC1(C)O[C@]2(C)CC[C@H]1C[C@H]2O; InChIKey YVCUGZBVCHODNB-QXFUBDJGSA-N

Synonyms: (1R,4S,6R)-1,3,3-trimethyl-2-oxabicyclo[2.2.2]octan-6-ol; 6-exo-hydroxycineole

MetaCyc CPD-14132; ChEBI 35811

Formed in:
- NADPH + O2 + H+ + 1,8-Cineol => H2O + NADP + 2-endo-hydroxy-1,8-cineole (rxn23410, EC 1.14.13.-)
- O2 + 2 H+ + 1,8-Cineol + Reduced-flavodoxins <=> H2O + 2-endo-hydroxy-1,8-cineole + Oxidized-flavodoxins (rxn43438, EC 1.14.14.133)
- O2 + 1,8-Cineol + Reduced flavodoxin <=> H2O + H+ + Oxidized flavodoxin + 2-endo-hydroxy-1,8-cineole (rxn50110)